Pathway figure: Secretory pathway alterations contribute to B‐cell vulnerabilities in pre‐onset T1D
Paper: Sensing and Communicating β‐Cell Stress in the Context of T1D Etiology: New Opportunities for Therapeutic Impact. Diana Esparza, et al. Compr Physiol. 2026 Jun 17;16(3). PMC13276439, F2
Automatic matches of the figure's words to Homo sapiens gene names (unchecked): SNAR-E, CXCL10, DOC2B

Caption: Secretory pathway alterations contribute to β‐cell vulnerabilities in pre‐onset T1D. In healthy islets, β‐cells maintain insulin secretion through a properly functioning secretory pathway, including efficient insulin exocytosis mediated via SNARE proteins and the SNARE regulatory protein, DOC2B. During pre‐onset T1D stages (T1D Stages 1–2), pro‐inflammatory cytokines trigger endoplasmic reticulum (ER) and Golgi apparatus stress, and vesicle trafficking errors in β‐cells. These disruptions lead to increased chemokine ligand 10 (CXCL10) generation, intracellular neoepitope formation for presentation in major histocompatibility complex (MHC) I molecules, GAD65 accumulation in the Golgi, enhanced MHC I expression on the surface of cells, and reduced DOC2B levels. In the nucleus of pre‐T1D β‐cells, increased expression of Golgi stress (COPZ2, KDELR1, CREB3, ARF4, ATF3, COG6, and GOSR2), as well as closed conformation of the insulin gene and open conformation of RABEPK (not shown in figure) have been noted. Created in BioRender. Esparza, D. (2026) https://BioRender.com/ltfalhc
